# PUS1 (pseudouridine synthase 1)

Organism: Homo sapiens
Source: CollecTRI2
Regulator class: transcription cofactor
Content: signed links from curated resources and from text mining of abstracts (ExTRI2); counts in brackets are statements of an increase or a decrease

Targets with no sign in the literature, given a positive sign by the database's default rules (1):
- SRA1 (steroid receptor RNA activator 1): ExTRI2; PMID 17170069
